EC 2.7.7.60, 2-C-methyl-D-erythritol 4-phosphate cytidylyltransferase (SABIO-RK enzyme)
Other names: CTP:2-C-methyl-D-erythritol 4-phosphate cytidylyltransferase; MEP cytidylyltransferase
Class: Transferases > Transferring phosphorous-containing groups > Nucleotidyltransferases

Reactions measured:
- CTP + 2-C-Methyl-D-erythritol 4-phosphate <-> Diphosphate + 4-(Cytidine 5'-diphospho)-2-C-methyl-D-erythritol